Organism: Homo sapiens

Regulation collected from pathway and interaction resources:
- CDK1 (Cyclin-dependent kinase 1) acts on [this gene product] [HPRD, NetworKIN, PhosphoPoint, PhosphoSite, SIGNOR, iPTMnet, phosphoELM; PMID 11113134, 17570479, 17419807]
- CDK5 (Cyclin-dependent kinase 5) activates [this gene product] [HPRD, PhosphoPoint, PhosphoSite, REACH, SIGNOR, Sparser, Wang, iPTMnet, phosphoELM; PMID 11113134, 14623869, 19584925]
- DYRK1A (Dual specificity tyrosine-phosphorylation-regulated kinase 1A) inhibits [this gene product] [PhosphoSite, RLIMS-P, SIGNOR, iPTMnet, phosphoELM; PMID 16733250, 15262992]
- CDK2 (Cyclin-dependent kinase 2) acts on [this gene product] [HPRD, NetworKIN, PhosphoSite, phosphoELM; PMID 17570479]
- CDKL5 (Cyclin-dependent kinase-like 5) inhibits [this gene product] [RLIMS-P, SIGNOR, iPTMnet; PMID 23651931]
- CSNK2A1 (Casein kinase II subunit alpha) inhibits [this gene product] [PhosphoSite, SIGNOR, iPTMnet; PMID 16945112]
- MAPK1 (Mitogen-activated protein kinase 1) inhibits [this gene product] [SIGNOR, iPTMnet; PMID 15262992]
- MAPK3 (Mitogen-activated protein kinase 3) inhibits [this gene product] [SIGNOR, iPTMnet; PMID 15262992]
- Signalling regulators without a cited paper, each acts on [this gene product]: CDK10, CDK11B, CDK12, CDK13, CDK16, CDK17, CDK18, CDK19, CDK20, CDK3, CDK4, CDK6, CDK7, CDK8, CDK9 [HPRD, PhosphoSite, phosphoELM]; SCYL1 [PhosphoPoint]
- AR (Androgen receptor) regulates transcription of [this gene product] [HTRIdb; PMID 20610535]
- ESR1 (Estrogen receptor) regulates transcription of [this gene product] [HTRIdb; PMID 18414489]
- Transcription factors without a cited paper, each regulates transcription of [this gene product]: TFAP2A [HOCOMOCO, RegNetwork, TRED, DoRothEA confidence C]
- Phosphorylation at Ser262 by DYRK1A [SIGNOR; PMID 15262992]
- Phosphorylation at Ser272 by CDK5 [HPRD, KEA, PhosphoSite, REACH, SIGNOR, phosphoELM; PMID 11113134, 14623869]; DYRK1A [SIGNOR; PMID 15262992]; CDK1 [HPRD, KEA, PhosphoSite, SIGNOR, phosphoELM; PMID 11113134]; CCNB1 [HPRD, KEA, PhosphoSite, SIGNOR, phosphoELM; PMID 11113134]; CDK2 [HPRD, KEA, PhosphoSite, phosphoELM; PMID 17570479]; CDK3 [HPRD, PhosphoSite, phosphoELM]; CDK10 [HPRD, PhosphoSite, phosphoELM]; CDK4 [HPRD, PhosphoSite, phosphoELM]; CDK6 [HPRD, PhosphoSite, phosphoELM]; CDK7 [HPRD, PhosphoSite, phosphoELM]; CDK8 [HPRD, PhosphoSite, phosphoELM]; CDK19 [HPRD, PhosphoSite, phosphoELM]; CDK11B [HPRD, PhosphoSite, phosphoELM]; CDK9 [HPRD, PhosphoSite, phosphoELM]; CDK13 [HPRD, PhosphoSite, phosphoELM]; CDK12 [HPRD, PhosphoSite, phosphoELM]; CDK16 [HPRD, PhosphoSite, phosphoELM]; CDK17 [HPRD, PhosphoSite, phosphoELM]; CDK18 [HPRD, PhosphoSite, phosphoELM]; CDK20 [HPRD, PhosphoSite, phosphoELM]
- Phosphorylation at Ser276 by CDK5 [HPRD, KEA, PhosphoSite, REACH, SIGNOR, Sparser, phosphoELM; PMID 11113134, 19584925]; DYRK1A [SIGNOR; PMID 15262992]; CDK1 [HPRD, KEA, PhosphoSite, SIGNOR, phosphoELM; PMID 11113134]; CCNB1 [HPRD, KEA, PhosphoSite, SIGNOR, phosphoELM; PMID 11113134]; CDK2 [HPRD, KEA, PhosphoSite, phosphoELM; PMID 17570479]; CDK3 [HPRD, PhosphoSite, phosphoELM]; CDK10 [HPRD, PhosphoSite, phosphoELM]; CDK4 [HPRD, PhosphoSite, phosphoELM]; CDK6 [HPRD, PhosphoSite, phosphoELM]; CDK7 [HPRD, PhosphoSite, phosphoELM]; CDK8 [HPRD, PhosphoSite, phosphoELM]; CDK19 [HPRD, PhosphoSite, phosphoELM]; CDK11B [HPRD, PhosphoSite, phosphoELM]; CDK9 [HPRD, PhosphoSite, phosphoELM]; CDK13 [HPRD, PhosphoSite, phosphoELM]; CDK12 [HPRD, PhosphoSite, phosphoELM]; CDK16 [HPRD, PhosphoSite, phosphoELM]; CDK17 [HPRD, PhosphoSite, phosphoELM]; CDK18 [HPRD, PhosphoSite, phosphoELM]; CDK20 [HPRD, PhosphoSite, phosphoELM]
- Phosphorylation at Ser285 by CDK5 [HPRD, KEA, PhosphoSite, REACH, SIGNOR, Sparser, phosphoELM; PMID 11113134, 19584925]; CDK1 [HPRD, KEA, PhosphoSite, SIGNOR, phosphoELM; PMID 11113134, 17570479]; CCNB1 [HPRD, KEA, PhosphoSite, SIGNOR, phosphoELM; PMID 11113134, 17570479]; DYRK1A [SIGNOR; PMID 15262992]; CDK2 [HPRD, PhosphoSite, phosphoELM]; CDK3 [HPRD, PhosphoSite, phosphoELM]; CDK10 [HPRD, PhosphoSite, phosphoELM]; CDK4 [HPRD, PhosphoSite, phosphoELM]; CDK6 [HPRD, PhosphoSite, phosphoELM]; CDK7 [HPRD, PhosphoSite, phosphoELM]; CDK8 [HPRD, PhosphoSite, phosphoELM]; CDK19 [HPRD, PhosphoSite, phosphoELM]; CDK11B [HPRD, PhosphoSite, phosphoELM]; CDK9 [HPRD, PhosphoSite, phosphoELM]; CDK13 [HPRD, PhosphoSite, phosphoELM]; CDK12 [HPRD, PhosphoSite, phosphoELM]; CDK16 [HPRD, PhosphoSite, phosphoELM]; CDK17 [HPRD, PhosphoSite, phosphoELM]; CDK18 [HPRD, PhosphoSite, phosphoELM]; CDK20 [HPRD, PhosphoSite, phosphoELM]
- Phosphorylation at Ser293 by DYRK1A [KEA, PhosphoSite, RLIMS-P, SIGNOR, phosphoELM; PMID 16733250]; MAPK1 [SIGNOR; PMID 15262992]; CDKL5 [RLIMS-P, SIGNOR; PMID 23651931]; MAPK3 [SIGNOR; PMID 15262992]
- Phosphorylation at Ser295 by DYRK1A [PhosphoSite, SIGNOR; PMID 16733250]; MAPK1 [SIGNOR; PMID 15262992]; MAPK3 [SIGNOR; PMID 15262992]
- Phosphorylation at Thr310 by DYRK1A [PhosphoSite, SIGNOR; PMID 15262992, 16733250]
- Phosphorylation at Thr312 by DYRK1A [PhosphoSite]
- Phosphorylation at Thr350 by CSNK2A1 [PhosphoSite, SIGNOR; PMID 16945112]
- Phosphorylation at Thr387 by CSNK2A1 [PhosphoSite, SIGNOR; PMID 16945112]
- Binding partners, no direction known: [this gene product] [DIP, HINT, HPRD; PMID 20404169, 14981508, 10899172, 14529717]; AP2A2 [HINT, HPRD; PMID 33961781, 9280305, 10748223, 8552632, 9195986]; ARL16 [HuRI, InnateDB, IntAct; PMID 25416956, 31515488, 32296183]; BIN1 [BioGRID, HINT, HPRD, IntAct; PMID 9315708, 33961781, 35271311, 9348539, 31413325]; CDK5R1 [BioGRID, HINT, HPRD, SPIKE; PMID 34018922, 11113134, 16189514]; CLTC [BioGRID, HPRD, LMPID; PMID 9603201, 9195986, 9280305, 10748223, 11382783, 14981508]; DNM1 [BioGRID, CA1, Cui2007, DOMINO, HINT, HPRD, IntAct, LMPID, Lit-BM-17, SPIKE, Wang; PMID 29357276, 9148966, 11050117, 15834155, 10542231, 11877424, 17244534, 9280305, 9341169, 9348539, 10899172, 9694653]; DNM2 [DOMINO, HINT, HPRD, IntAct, LMPID, Lit-BM-17, SPIKE; PMID 15834155, 16696976, 10542231, 17676042]; SH3GL2 [HINT, HPRD; PMID 12456676, 9341169, 9315708]; SYNJ1 [BioGRID, DOMINO, HINT, HPRD, IntAct, LMPID, Lit-BM-17, SPIKE; PMID 10542231, 9341169, 14704270]; VTN [HPRD, SPIKE; PMID 12565847, 16189514]

Intercellular roles and location: intracellular

Target: AMPH
Identifier: P49418
Protein name: Amphiphysin